Pathway: L-asparagine biosynthesis
Organism: Sandersonia aurantiaca (Christmas-bells) (Chinese-lantern lily)

Class: Amino-acid biosynthesis

Sub-pathway: L-asparagine from L-aspartate (L-Gln route)
Step 1 of 1: Asparagine synthetase [glutamine-hydrolyzing], gene AND1, UniProt O24338, EC 6.3.5.4
  L-aspartate + L-glutamine + ATP + H2O = L-asparagine + L-glutamate + AMP + diphosphate + H(+) [RHEA:12228]
